Pathway: lipoprotein biosynthesis (diacylglyceryl transfer)
Organism: Streptococcus pyogenes serotype M3 (strain SSI-1)

Class: Protein modification

Member: Phosphatidylglycerol--prolipoprotein diacylglyceryl transferase, gene lgt (SPs1442), UniProt P0DC25, EC 2.5.1.145
  L-cysteinyl-[prolipoprotein] + a 1,2-diacyl-sn-glycero-3-phospho-(1'-sn-glycerol) = an S-1,2-diacyl-sn-glyceryl-L-cysteinyl-[prolipoprotein] + sn-glycerol 1-phosphate + H(+) [RHEA:56712]
  Location: Cell membrane; Multi-pass membrane protein
  Evidence for the pathway: by sequence model
